Adipocyte lipolysis is implicated in disease such as diabetes, fatty liver disease and cancer
Adipocyte Lipolysis: from molecular mechanisms of regulation to disease and therapeutics. Alexander Yang, et al. Biochem J. ;477(5):985-1008. PMC7187988, F5

In diseased states, excessive fatty acids (FAs) activate signaling in surrounding cells to further increase lipolysis in adipocytes, forming a vicious, positive feedback loop. In obesity, adipocytes lose their ability to safely buffer FAs as TAGs, leading to the spillover of FAs which act upon macrophages through JNK signaling to release inflammatory cytokines TNFα and IL-6. Both cytokines function on adipocytes to further increase lipolysis. TNFα decreases PLIN1 and G0S2, inhibitors of PNPLA2, and IL-6 acts through JAK/STAT pathway to increase lipolysis. Under normal physiology, insulin functions to suppress lipolysis, however, in type 2 diabetes (T2D), the failure of insulin to suppress FA release from adipocytes (dashed line) results in excessive FA flux to the liver. FAs in the liver can form DAG and ceramides which act on PKC to decrease insulin sensitivity. Hepatic acetyl-CoA, generated from adipocyte FAs, allosterically upregulates pyruvate carboxylase (PC) to increase gluconeogenesis in the liver. Lastly, cancer cells secrete EVs and cytokine IL-1β increasing lipolysis of adipocytes in the tumor environment. Tumor-derived parathyroid-hormone-related protein (PTHrP) can promote the upregulation of lipolytic enzymes to promote cancer associated cachexia. Cancer cells use FAs generated from lipolysis as fuel to increase growth and invasiveness.

Automatic matches of the figure's words to Homo sapiens gene names (unchecked): FAS, PLIN1, G0S2, IL1B, PC
